Ortholog: hemogen
KEGG ortholog K28234
Symbol: HEMGN

## Functional classification
KEGG Orthology (KO) > Not Included in Pathway or Brite > Unclassified: signaling and cellular processes > Signaling proteins

## Genes in model organisms
Homo sapiens (human): HEMGN
Mus musculus (house mouse): Hemgn
Rattus norvegicus (rat): Hemgn

## References
Li CY et al. EDAG regulates the proliferation and differentiation of hematopoietic cells and resists cell apoptosis through the activation of nuclear factor-kappa B. Cell Death Differ 11:1299-308 (2004) doi:10.1038/sj.cdd.4401490
Liu CC et al. Down-regulation of human NDR gene in megakaryocytic differentiation of erythroleukemia K562 cells. J Biomed Sci 11:104-16 (2004) doi:10.1007/BF02256553
